Automatic matches of the figure's words to Homo sapiens gene names (unchecked): RAD50, ATM, MRE11, MDC1, EXO1, BRCA1, RNF8, RAD51, LIG1, XRCC2, WRN, LIG4, XRCC4, PCNA, ATR, ATRIP, TOPBP1, XPA, ERCC1, DDB1, XPC, DDB2, XAB2, PNKP, POLB, APTX, XRCC1, LIG3, FEN1, PARG, PARP1, TDP1

Caption: The DNA repair systems. Different DNA lesions activate specific DNA repair pathways: DSBR, MMR, NER, BER, and SSBR. Each repair pathway involves several proteins, as indicated in each box. See text and ref. , , , , , and for additional details. Proteins indicated in bold (DSBR-related proteins ATM, NBS1, and Ku70/86; MMR-related proteins hMuts and hMutL; MMR-and SSBR-related protein ATR; and NER-related protein DDB2) are also implicated in apoptotic signaling.
Paper: New Insights into the Link Between DNA Damage and Apoptosis. Daniela De Zio, et al. Antioxid Redox Signal. 2013 Aug 20;19(6):559-571. PMC3717195, FIG. 1
Pathway figure: DNA repair systems
